MNXR121987: RXN-7634.c

Reaction: Gibberellin A9 + a reduced two electron carrier + O2 = gibberellin A40 + Acceptor + H2O
Not balanced or not checked.
Compounds:
- Gibberellin A9 (MNXM1364193; keggC:C11863), C19H24O4, charge 0, SMILES C=C1C[C@]23C[C@H]1CC[C@H]2[C@@]12CCC[C@](C)(C(=O)O1)[C@H]2[C@@H]3C(=O)O
- a reduced two electron carrier (MNXM36; metacycM:Donor-H2), H4*, charge 0, SMILES [H][*]([H])([H])[H]
- O2 (MNXM735438; chebi:15379), O2, charge 0, SMILES O=O
- gibberellin A40 (MNXM17974; metacycM:CPD-6984), C19H23O5, charge -1, SMILES C=C1C[C@]23C[C@H]1CC[C@H]2[C@@]12C[C@@H](O)C[C@](C)(C(=O)O1)[C@H]2[C@@H]3C(=O)[O-]
- Acceptor (MNXM8975; keggC:C00028)
- H2O (WATER; mnx:WATER), H2O, charge 0, SMILES [H]O[H]
EC numbers: 1.14.11; 1.14.11.-

The same reaction in each source database:
- MetaCyc RXN-7634: gibberellin A9 + dioxygen + a reduced two electron carrier => gibberellin A40 + H2O + an oxidized electron carrier
- ModelSEED rxn24343 (RXN-7634.c): O2 + Gibberellin A9 + Donor-H2 = H2O + Acceptor + GA40
